Ligand: LAMB3
Organism: Homo sapiens
Protein name: Laminin subunit beta-3

Receptors in cell-cell communication lists:
- CD151 (CD151 antigen): listed by CellTalkDB, EMBRACE (via LIANA), LIANA consensus, LRdb, NicheNet v2, OmniPath ligrecextra, Ramilowski 2015, iTALK; putative; PMID 32196115
- ITGA3 (Integrin alpha-3): listed by CellTalkDB, ConnectomeDB2025, EMBRACE (via LIANA), LRdb, NicheNet v2, OmniPath ligrecextra, Ramilowski 2015, iTALK; putative; stimulation; PMID 32196115, 16413178, 2032285
- ITGA6 (Integrin alpha-6): listed by CellTalkDB, ConnectomeDB2025, EMBRACE (via LIANA), LRdb, NicheNet v2, OmniPath ligrecextra, Ramilowski 2015, iTALK; putative; stimulation; PMID 32196115, 12123670, 16413178, 8143784
- ITGB1 (Integrin beta-1): listed by CellTalkDB, ConnectomeDB2025, EMBRACE (via LIANA), LRdb, NicheNet v2, OmniPath ligrecextra, Ramilowski 2015, iTALK; putative; stimulation; PMID 32196115, 12123670, 16413178
- ITGB4 (Integrin beta-4): listed by CellTalkDB, ConnectomeDB2025, EMBRACE (via LIANA), LRdb, NicheNet v2, OmniPath ligrecextra, Ramilowski 2015, iTALK; putative; stimulation; PMID 32196115, 16413178, 8143784, 12867433
- ITGA2 (Integrin alpha-2): listed by CellTalkDB, EMBRACE (via LIANA), LRdb, NicheNet v2, OmniPath ligrecextra, Ramilowski 2015, iTALK; putative; stimulation; PMID 32196115
- COL17A1 (Collagen alpha-1(XVII) chain): listed by CellTalkDB, EMBRACE (via LIANA), LRdb, OmniPath ligrecextra, Ramilowski 2015, iTALK; putative; PMID 32196115
- CD44 (CD44 antigen): listed by CellChatDB (via LIANA), CellChatDB v2, LIANA consensus, OmniPath ligrecextra; LAMININ signalling; ecm-receptor; KEGG: hsa04512; stimulation
- DAG1 (Dystroglycan 1): listed by CellChatDB (via LIANA), CellChatDB v2, LIANA consensus, OmniPath ligrecextra; LAMININ signalling; ecm-receptor; KEGG: hsa04512; stimulation
- ITGA2+ITGB1: listed by CellChatDB (via LIANA), CellChatDB v2, LIANA consensus, OmniPath ligrecextra; LAMININ signalling; ecm-receptor; KEGG: hsa04512
- ITGA3+ITGB1: listed by CellChatDB (via LIANA), CellChatDB v2, LIANA consensus, OmniPath ligrecextra; LAMININ signalling; ecm-receptor; KEGG: hsa04512
- ITGA6+ITGB1: listed by CellChatDB (via LIANA), CellChatDB v2, LIANA consensus, OmniPath ligrecextra; LAMININ signalling; ecm-receptor; KEGG: hsa04512
- ITGA6+ITGB4: listed by CellChatDB (via LIANA), CellChatDB v2, LIANA consensus, OmniPath ligrecextra; LAMININ signalling; ecm-receptor; KEGG: hsa04512
- ITGA7+ITGB1: listed by CellChatDB (via LIANA), CellChatDB v2, LIANA consensus, OmniPath ligrecextra; LAMININ signalling; ecm-receptor; KEGG: hsa04512
- ITGA9+ITGB1: listed by CellChatDB (via LIANA), CellChatDB v2, LIANA consensus, OmniPath ligrecextra; LAMININ signalling; ecm-receptor; KEGG: hsa04512
- ITGAV+ITGB8: listed by CellChatDB (via LIANA), CellChatDB v2, LIANA consensus, OmniPath ligrecextra; LAMININ signalling; ecm-receptor; KEGG: hsa04512
- SV2A (Synaptic vesicle glycoprotein 2A): listed by CellChatDB (via LIANA), CellChatDB v2, OmniPath ligrecextra; LAMININ signalling; ecm-receptor; KEGG: hsa04512; stimulation
- SV2B (Synaptic vesicle glycoprotein 2B): listed by CellChatDB (via LIANA), CellChatDB v2, OmniPath ligrecextra; LAMININ signalling; ecm-receptor; KEGG: hsa04512; stimulation
- SV2C (Synaptic vesicle glycoprotein 2C): listed by CellChatDB (via LIANA), CellChatDB v2, OmniPath ligrecextra; LAMININ signalling; ecm-receptor; KEGG: hsa04512; stimulation
- ITGA1+ITGB1: listed by CellChatDB (via LIANA), CellChatDB v2; LAMININ signalling; ecm-receptor; KEGG: hsa04512